Organism: Bacillus subtilis 168
Source: DBTBS 4.1

Genes; Synonyms; Direction; Genome position; function, COG ID and conserved groups, where given
mmsA; yxdA; -; 4082920..4084383; COG1012C; x1017-BAC
iolB; yxdB; -; 4082030..4082845; COG3718G
iolC; yxdC; -; 4081029..4082006; COG0524G; iolC-BAC-1 iolC-BAC-2
iolD; yxdD; -; 4079083..4080996; COG3962E
iolE; yxdE; -; 4078173..4079066; COG1082G; iolE-BAC
iolF; yxdF; -; 4076842..4078158; COG2814G
idh; iolG, iol, iol; -; 4074801..4075835; myo-inositol 2-dehydrogenase; idh-BAC idh-BAC
iolH; yxdG; -; 4074896..4075765; COG1082G
iolI; yxdH; -; 4073974..4074810; COG1082G
fbaB; iolJ, yxdI, yxdI; -; 4072097..4072969; fructose-1,6-bisphosphate aldolase; fbaA-BAC
Operon evidence: S1 nuclease mapping of the 3' end; Northern blotting (11.5 kb transcript)
Reference: Yoshida K, et al. (1994), Yoshida KI, et al. (1997), Yoshida K, et al. (2000)
Comments: The proposed terminator agrees well with the experimentally determined termination site in the TTTTTTT stretch.
Binding factor
Regulation; Location; Absolute position; Binding seq.(cis-element); Experimental evidence
CcpA; Negative; +83:+110; 4084465..4084492; TTTTTGAAAGCGTTTAATTCTTGGCTTG
Miwa Y, et al. (2000): DP SDM
IolR; Negative; -107:-45; 4084619..4084681; CCTTCTCTTACTTCTCTTACTTGATTAAAAGATTAATATAATAAAAATAATGAAAAAATGTAG
Yoshida KI, et al. (1997): DB DP HB
IolR; Negative; -5:+17; 4084558..4084579; TAACCAAGAAATGACCAAAAAG
Yoshida KI, et al. (1999): GS FT
SigA; Promoter; -39:+8; 4084567..4084613; ATGATTGACTTATGGGTATTATGCGATTAGAATATAACCAAGAAATG
Yoshida KI, et al. (1997): PE
CcpA; Negative; ND; 4082159..4082181; GAAATGAAAACGTTGTCATCGTT
Miwa Y, et al. (2000): RG
Terminator sequence; Absolute position; Position from stop codon; Free energy [kcal/mol]
Downstream of
GAAACCGCCGAGATGGCGGTTTTTTTGTGCGGTG >>>> <<<<
iolI

Regulated operon: mmsA-iolBCDEF-idh-iolHI-fbaB
